# germacra-1(10),4,11(13)-trien-12-al,[reduced NADPH---hemoprotein reductase]:oxygen oxidoreductase (12-hydroxylating)
KEGG reaction R12130

Equation
Germacra-1(10),4,11(13)-trien-12-al + [Reduced NADPH---hemoprotein reductase] + Oxygen <=> Germacrene A acid + [Oxidized NADPH---hemoprotein reductase] + H2O

Compounds
* H2O (C00001, H2O)
* Oxygen (C00007, O2)
* [Reduced NADPH---hemoprotein reductase] (C03024)
* [Oxidized NADPH---hemoprotein reductase] (C03161)
* Germacra-1(10),4,11(13)-trien-12-al (C19677, C15H22O)
* Germacrene A acid (C19678, C15H22O2)

Substrate-product pairs
* Germacra-1(10),4,11(13)-trien-12-al / Germacrene A acid (RC00254)

Enzymes
* germacrene A hydroxylase (EC 1.14.14.95)

Comment
* the last step of three-step reaction (see R12128, R09549+R12129+R12130)

Cross-references
* RHEA: 61319
